# hsa-miR-1227-5p

Organism: Homo sapiens
Source: miRTarBase
Content: experimentally tested microRNA to target interactions; genes are those of the organism named

Weak evidence from HITS-CLIP, PMID 19536157 (5):
RPTN, PIGO, ACIN1, TOM1, MVK

Weak evidence from HITS-CLIP, PMID 23313552 (2):
SCAMP3, SLC39A1

Weak evidence from HITS-CLIP, PMID 23824327 (5):
- CDC42EP4 (CDC42 effector protein 4)
- DNAJC6 (DnaJ heat shock protein family (Hsp40) member C6)
- DNMBP (dynamin binding protein)
- GK5 (glycerol kinase 5)
- PER1 (period circadian regulator 1)

Weak evidence from PAR-CLIP, PMID 20371350 (4):
- NIBAN2 (niban apoptosis regulator 2)
- RBM23 (RNA binding motif protein 23)
- RHOA (ras homolog family member A)
- RPL18A (ribosomal protein L18a)

Weak evidence from PAR-CLIP, PMID 22012620 (2):
ANKRD13C-DT, FANCA

Weak evidence from PAR-CLIP, PMID 22100165 (1):
- XPO6 (exportin 6)

Weak evidence from PAR-CLIP, PMID 22291592 (1):
DPY19L1

Weak evidence from PAR-CLIP, PMID 23446348 (3):
H1-5, UBBP4, HNRNPA0

Weak evidence from PAR-CLIP, PMID 23592263 (13):
- UBB (ubiquitin B)
- MSC (musculin)
- KMT2D (lysine methyltransferase 2D)
- DDI2 (DDI proteasomal shuttling factor 2)
- DAZAP2 (DAZ associated protein 2)
- BICDL1 (BICD family like cargo adaptor 1)
- EPHA2 (EPH receptor A2)
- ELOVL5 (ELOVL fatty acid elongase 5)
- SLC7A5 (solute carrier family 7 member 5)
- KDELR1 (KDEL endoplasmic reticulum protein retention receptor 1)
- WFIKKN2 (WAP, follistatin/kazal, immunoglobulin, kunitz and netrin domain containing 2)
- FXR2 (FMR1 autosomal homolog 2)
- NKX2-2 (NK2 homeobox 2)

Weak evidence from PAR-CLIP, PMID 26701625 (12):
SKI COLGALT1 SBK1 RNF40 MAP2K3 BAP1 SMYD5 DOT1L SLC25A22 COL18A1 SEMA6B GRAMD1B
